Automatic matches of the figure's words to Homo sapiens gene names (unchecked): ITGB1, ILK, CTNNB1

Caption: The explanation of TGF-β regulates cell fate and plasticity as well as multifunctional cellular responses via SMADor non-SMAD pathways or ITGB1 pathway band with fibronectins and tenascin-C PI3K/AKT pathway. The molecules with red circles were key signaling pathways in our current study [–]
Paper: Roles of transforming growth factor-β and phosphatidylinositol 3-kinase isoforms in integrin β1-mediated bio-behaviors of mouse lung telocytes. Dongli Song, et al. J Transl Med. 2019;17:431. PMC6936066, F8
Pathway figure: The explanation of TGFB regulates cell fate and plasticity as well as multifunctional cellular responses via SMADor non-SMAD pathways or ITGB1 pathway band with fibronectins and tenascin-C PI3K/AKT pathway
